SynGO synapse annotation of Fzd9
GO-CAM causal activity model. Organism: Rattus norvegicus.
Rationale: Fig.2: "CRD-FZD9 blocks the calcium increase produced by Wnt-5a" - "Because Wnt-5a triggers an increase in intracellular Ca2+ concentration in hippocampal neurons (13), we attempted to understand the potential role of FZD9 in this effect by measuring the intracellular Ca2+ changes using the molecular probe Fura-2 AM. As expected, Wnt-5a treatment induced a rapid increase in the intensity of the Fura-2 AM signal (340/380 ratio), indicating a positive signaling modulation in intracellular Ca2+. Treatment with CRD-FZD9 blocked the Wnt-5a-mediated increase in the Ca2+ concentrations, whereas CRD-FZD9 has no effect (Fig. 2B). " Fig.3: "CRD-FZD9 inhibits the spinogenesis triggered by Wnt-5a treatment" - "In agreement with previous reports (13), we observed that Wnt-5a increased the dendritic spine density (Fig. 3B). Interestingly, the exogenous addition of CRD-FZD9 inhibited the Wnt-5a-mediated increase in the density of dendritic protrusions after 2 h of Wnt-5a treatment." Fig.4: "FZD9 down-expression impairs Wnt-5a signaling" - "These experiments reveal that down-regulation of endogenous FZD9 selectively impairs the Wnt-5a-induced rapid increase in intracellular Ca2+ concentrations in hippocampal neurons." - "As shown in Fig. 4E, Wnt-5a treatment induced an increase in the number of dendritic protrusions in Fux-EGFP-transfected neurons, with a maximal effect at 2 h; however, this effect was reduced to basal levels in shFZD9-transfected neurons. ". Experimental description: - "Rat hippocampal cultures were prepared from embryonic day ..."
Gene products: Fzd9

Annotated activities:
1. activity of Fzd9 [RNAi, cell-based assay, confocal microscopy, over expression analysis: PMID 27402827]
   part of: postsynapse organization (occurs in glutamatergic synapse (part of hippocampal formation)) [PMID 27402827]